# SdpR regulon

Organism: Paenibacillus sp. JDR-2
Source: RegPrecise 3
Regulator type: Transcription factor
Regulation mode: repressor
Size: 2 genes in 1 operons
Method: comparative genomics reconstruction; positions are relative to the first gene's start codon

Regulated operons:
Operon sdpR-sdpI
  Site: ATTTAGAATATTATCTAAAT at -54 (score 6.4)
  sdpR (Pjdr2_5471): Transcriptional regulator of SdpC resistance operon
  sdpI (Pjdr2_5470): Integral membrane SdpC antitoxin

Biological process: Toxin-antitoxin system
Effector: SdpI, signal transduction protein
Regulator family: ArsR
Regulator locus tag: Pjdr2_5471
Regulog: SdpR - Bacillales
